Urea degradation in Helicobacter pylori (strain ATCC 700392 / 26695) (Campylobacter pylori)

Class: Nitrogen metabolism

Sub-pathway: CO(2) and NH(3) from urea (urease route)
Step 1 of 1: Urease subunit alpha, gene ureA (HP_0073), UniProt P14916, EC 3.5.1.5
  urea + 2 H2O + H(+) = hydrogencarbonate + 2 NH4(+) [RHEA:20557] PMID:1612735, PMID:2188975
  Location: Cytoplasm
  Evidence for the pathway: by sequence model
Step 1 of 1: Urease subunit beta, gene ureB (HP_0072), UniProt P69996, EC 3.5.1.5
  urea + 2 H2O + H(+) = hydrogencarbonate + 2 NH4(+) [RHEA:20557] PMID:1612735, PMID:1857197, PMID:2188975
  Cofactors: Ni cation
  Location: Cytoplasm
  Evidence for the pathway: by sequence model
